Macrolide export ATP-binding/permease protein macB (macB, b0879, UniProt P75831)

Organism: Escherichia coli K-12 MG1655
EC: 7.6.2.-
Location: Cell inner membrane; Multi-pass membrane protein
General function: Involved in nucleotide binding
Specific function: Part of the ABC transporter complex macAB involved in macrolide export. Transmembrane domains (TMD) form a pore in the inner membrane and the ATP-binding domain (NBD) is responsible for energy generation. Seems to confer resistance against macrolides composed of 14- and 15-membered lactones but no or weak resistance against 16-membered ones (Probable)

Gene Ontology:
Component: cell part; membrane
Function: adenyl nucleotide binding; adenyl ribonucleotide binding; ATP binding; ATPase activity; binding; catalytic activity; hydrolase activity; hydrolase activity, acting on acid anhydrides; hydrolase activity, acting on acid anhydrides, in phosphorus-containing anhydrides; nucleoside binding; nucleoside-triphosphatase activity; nucleotide binding; purine nucleoside binding; pyrophosphatase activity

References:
PMID 9278503, PMID 16738553, PMID 12832048, PMID 11544226, PMID 8905232